Pathway figure: Biosynthetic pathway for PSA production in E
Paper: Masquerading microbial pathogens: Capsular polysaccharides mimic host-tissue molecules. Brady F. Cress, et al. FEMS Microbiol Rev. ;38(4):660-697. PMC4120193, Fig. 6

Caption: Biosynthetic pathway for PSA production in E. coli K1.
